Relations of Homo sapiens B4GALT1 in PathBank, through Pathway Commons
The pairs below are inferred automatically from reactions and complexes. Any citations are for those, not for the pair itself.

B4GALT1 catalyses a step that follows the step catalysed by SLC2A2.